chitinase acidic
Class: enzyme
Family: Chitinases
Genes: human CHIA; mouse Chia1; rat Chia

Ligands:
- GLPG4716 (inhibitor, inhibition; pIC50 8.1; mouse; PMID 33078933)
- GLPG4716 (inhibitor, inhibition; pIC50 8.1; human; PMID 33078933)
- compound 7f [PMID: 29283260] (inhibitor, inhibition; pIC50 7.7; mouse; PMID 29283260)
- compound 7f [PMID: 29283260] (inhibitor, inhibition; pIC50 7.8; human; PMID 29283260)